Oxidant-Induced Alterations in the Adipocyte Transcriptome: Role of the Na,K-ATPase Oxidant Amplification Loop
Oxidant-Induced Alterations in the Adipocyte Transcriptome: Role of the Na,K-ATPase Oxidant Amplification Loop. Komal Sodhi, et al. Int J Mol Sci. 2020 Aug;21(16):5923. PMC7460641, F3a

KEGG pathway analysis and validation of RNAseq data in visceral adipose tissue of PNx mice model with alteration of key genes associated with Na,K-ATPase signaling pathway. (A) PNx vs. Control (B) PNx + NaKtide vs. PNx. NaKtide administration to PNx appears to normalize both up and downregulated gene expression. Blue represents genes upregulated and orange represents genes downregulated. (C) Comparative gene expression analysis was done for eight representative genes selected from Na,K-ATPase signaling pathway from transcriptomic data and qRT-PCR. Results are expressed as log2 values of the fold change.

Possible Homo sapiens genes, matched automatically to the figure's text: SMIM20, RORC, MAPK14, MAPK3, MAPK8, MAPK11, MAPK13, MAPK12, MAPK1, MAPK9, MAPK10, CHIA, TAP1, TAP2, ABCB9, RTRAF, S100A6, SI, CLU, AKR1C4, C2, PRKAG2, PRKAA1, PRKAA2, PRKAB1, PRKAB2, PRKAG1, PRKAG3, STH, TBX5, ALYREF, AGA, PER1, GAL, AMPD1, BAD, LIPA
